Relations of Homo sapiens SKP2 in Comparative Toxicogenomics Database, through Pathway Commons
Gene-to-gene relations here were derived automatically, often by joining two papers through a shared chemical. They need not mean that one gene acts on the other.

SKP2 changes the state of CDKN1B [PMID 23029392].
SKP2 controls expression of BAX [PMID 34697729]; BCL2 [PMID 34697729]; CASP3 [PMID 34697729]; CXCL8 [PMID 34697729]; DUSP1 [PMID 34697729]; IL6 [PMID 34697729]; TNF [PMID 34697729].
SKP2 has its expression controlled by IL1B; MIR337 [PMID 34697729]; NOG [PMID 27188386]; PIK3CA [PMID 20453058]; TGFB1 [PMID 30165855]; UCA1 [PMID 29248574].
SKP2 is affected by (-)-demecolcine [PMID 23649840]; (-)-epigallocatechin 3-gallate [PMID 22079256]; 17beta-estradiol [PMID 23029392, 30165855]; 2,3,7,8-tetrachlorodibenzodioxine [PMID 20106945, 21632981]; 2-methylcholine [PMID 21179406]; 2-palmitoylglycerol [PMID 37199045]; 4,4'-sulfonyldiphenol [PMID 25912373]; Arsenic [PMID 25304211, 29248574]; Arsenic Trioxide [PMID 25174355, 25335113]; CGP 52608 [PMID 28238834]; Copper [PMID 20971185, 30911355]; Didecyldimethylammonium [PMID 32763356]; Enterolactone [PMID 19167446]; FR900359 [PMID 37730182]; GW 3965 [PMID 31437187]; GW 4064 [PMID 31437187]; Glyphosate [PMID 31295307]; N(alpha)-methyl-L-tryptophan [PMID 31054353]; N-benzyloxycarbonyl-L-leucyl-L-leucyl-L-leucinal [PMID 34697729]; PHOSPHOCHOLINE [PMID 15138278]; Polystyrenes [PMID 25102311]; Resveratrol [PMID 19167446]; Vincristine [PMID 23649840]; aflatoxin B1 [PMID 21632981, 21641981, 27153756]; all-trans-retinoic acid [PMID 11595732, 15498508, 16618747, 33167477].
SKP2 is affected by arachidonic acid [PMID 16704987]; aristolochic acid A [PMID 33212167]; arsenite(3-) [PMID 22959463]; azathioprine [PMID 22623647]; benzo[a]pyrene [PMID 20106945, 21632981, 22316170, 33411230]; benzo[a]pyrene diol epoxide I [PMID 20382639]; bis(2-chloroethyl) sulfide [PMID 25102026]; bisphenol A [PMID 21786754, 30903817]; bortezomib [PMID 18451165, 18850583, 19636294]; cadmium atom [PMID 21120746]; cadmium dichloride [PMID 20061341, 26472689]; caffeine [PMID 35688186]; calcitriol [PMID 12954644, 21592394]; calycosin [PMID 24455688]; cannabidiol [PMID 33244087, 36519830]; chelator [PMID 30911355]; cisplatin [PMID 19636294]; cobalt dichloride [PMID 19320972, 19376846]; copper(II) sulfate [PMID 19549813]; coumarin [PMID 35688186]; coumestrol [PMID 19167446]; cyclosporin A [PMID 20106945, 21632981, 25562108, 27989131]; diethylstilbestrol [PMID 36621641]; dimethylarsinous acid [PMID 19945496]; dioxygen [PMID 27103661].
SKP2 is affected by diuron [PMID 35967413]; dorsomorphin [PMID 27188386]; doxorubicin [PMID 17893511]; endosulfan [PMID 30090376]; folic acid [PMID 24657277]; formaldehyde [PMID 20655997, 23649840]; gamma-linolenic acid [PMID 20664735]; geraniol [PMID 27683099]; isosilybin A [PMID 18435416]; lactacystin [PMID 23029392]; leflunomide [PMID 28988120]; methotrexate [PMID 24657277]; methylarsonous acid [PMID 19945496]; methylmercury chloride [PMID 28001369]; nickel dichloride [PMID 17312168]; orlistat [PMID 15138278]; paracetamol [PMID 21420995]; perfluorononanoic acid [PMID 32588087]; pesticide [PMID 30248838]; phenethyl isothiocyanate [PMID 26678675]; phenylmercury acetate [PMID 27188386]; piroxicam [PMID 21858171]; potassium chromate [PMID 22079256]; potassium dichromate [PMID 23718831]; progesterone [PMID 23029392].
SKP2 is affected by quercetin [PMID 21632981, 23727915]; raloxifene hydrochloride [PMID 22965848]; silibinin [PMID 18435416]; silver(1+) nitrate [PMID 22831968]; sirolimus [PMID 21092744]; sodium arsenite [PMID 23876855, 28595984, 34032870]; sodium tungstate [PMID 26164860]; sulindac sulfide [PMID 16184548]; sunitinib [PMID 31533062]; tamibarotene [PMID 15498508]; tert-butyl hydroperoxide [PMID 15336504, 29432895]; testosterone [PMID 21592394]; triacsin C [PMID 16704987]; troglitazone [PMID 12717389, 14618613, 19140230]; urethane [PMID 28818685]; valproic acid [PMID 23179753, 24383497, 24935251, 25192806, 25979313, 26272509 and 3 more].
SKP2 is in a complex with RORA.